Pathway figure: KRAS G13D colorectal cancer and its unexplained response to EGFR inhibition
Paper: Mathematical Modeling to Study KRAS Mutant-Specific Responses to Pathway Inhibition. Edward C. Stites. Methods Mol Biol. ;2262:311-321. PMC8639139, F1

Caption: Activation of EGFR by its ligands leads to activation of the RAS/ERK pathway that drives cellular proliferation. This pathway is believed to be overactivated in colorectal cancer. Patients with KRAS WT colon cancers benefit from anti-EGFR agents that prevent the activation of EGFR. Patients with constitutively active KRAS mutants do not benefit from anti-EGFR agents, as the constitutively active RAS mutants can still drive proliferation. The constitutively active KRAS G13D mutation is an exception; patients with this mutation have been shown to benefit from anti-EGFR agents, although a mechanism to explain why this constitutively active mutation behaved differently had been unknown.
